iSBO_1134: Benzoate degradation
Organism: Shigella boydii Sb227
1 reaction and 1 gene.

1. 3-oxoadipyl-CoA thiolase, EC 2.3.1.16, 2.3.1.174
   Coenzyme A + 3-Oxoadipyl-CoA => Acetyl-CoA + Succinyl-CoA  (cytosol)
   Genes: yqeF
   Rhea 19482, 19483; KEGG R00829; MetaNetX MNXR94967